Organism: Homo sapiens

Regulation collected from pathway and interaction resources:
NSMCE2 (E3 SUMO-protein ligase NSE2) activates [this gene product] [SPIKE; PMID 16055714]
Signalling regulators without a cited paper, each activates [this gene product]: STK11, TRIB3 [Wang]
FOXP3 (Forkhead box protein P3) regulates transcription of [this gene product] [HTRIdb; PMID 20554955]
Transcription factors without a cited paper, each regulates transcription of [this gene product]: E2F4 [PAZAR, RegNetwork, TRED, DoRothEA confidence A]
Binding partners, no direction known: BLOC1S5 [HuRI, IntAct; PMID 25416956, 32296183]; C1D [HPRD, Lit-BM-17; PMID 11801738]; GADD45G [HPRD, HuRI, IntAct, SPIKE; PMID 16189514, 32296183]; GOLGA3 [HINT, HPRD; PMID 26496610, 33961781, 12036294]; KLC3 [HINT, HuRI, IntAct; PMID 33961781, 25416956, 32296183]; LDB2 [DIP, HINT, HuRI, IntAct; PMID 18330356, 32296183]; MRFAP1L1 [HPRD, SPIKE; PMID 16189514]; PBXIP1 [HPRD, SPIKE; PMID 16189514, 16713569]; PMF1 [HuRI, IntAct; PMID 32296183]; TSN [BioGRID, DIP, HINT, HPRD, HuRI, IntAct, Lit-BM-17, SPIKE; PMID 11278549, 9013868, 21552258, 11801738, 15919079, 26496610, 33961781, 32296183, 26186194]

Intercellular roles and location: intracellular

Target: TSNAX
Identifier: Q99598
Protein name: RNA endonuclease TRAX